Organism: Pyrococcus furiosus (strain ATCC 43587 / DSM 3638 / JCM 8422 / Vc1)

Sub-pathway: (R)-mevalonate from acetyl-CoA
Step 2 of 3: Hydroxymethylglutaryl-CoA synthase, gene PF0972, UniProt Q51798, EC 2.3.3.10
  acetoacetyl-CoA + acetyl-CoA + H2O => (3S)-3-hydroxy-3-methylglutaryl-CoA + CoA + H(+) [RHEA:10188]
  Function: Catalyzes the condensation of acetyl-CoA with acetoacetyl-CoA to form 3-hydroxy-3-methylglutaryl-CoA (HMG-CoA). Functions in the mevalonate (MVA) pathway leading to isopentenyl diphosphate (IPP), a key precursor for the biosynthesis of isoprenoid compounds that are building blocks of archaeal membrane lipids.
  Evidence for the pathway: by sequence model

Pathway: (R)-mevalonate biosynthesis (metabolic intermediate biosynthesis) in Pyrococcus furiosus (strain ATCC 43587 / DSM 3638 / JCM 8422 / Vc1).
